MNXR135525: R06754

Reaction: S-adenosyl-L-homocysteine + 3-Methyl-beta-keto-L-tyrosyl-[pcp] = S-adenosyl-L-methionine + beta-Keto-L-tyrosyl-[pcp]
Not balanced or not checked.

The same reaction in each source database:
- ModelSEED rxn07157 (R06754): S-Adenosyl-L-methionine + beta-Keto-L-tyrosyl-[pcp] = S-Adenosyl-homocysteine + H+ + 3-Methyl-beta-keto-L-tyrosyl-[pcp]
